Heparin-binding
Organism: Homo sapiens
Source: UniProt keyword, keyword

Members (92):
ADA2, ADAMTS1, ADAMTS3, ADAMTS8, ADAMTSL5, ADGRG1, ANGPTL3, ANOS1, AOC1, APLP1, APOB, APOE, APOH, APP, AZU1, CCL15, CCL23, CCL7, CCL8, CCN1, CCN2, COL13A1, COL25A1, COL5A1, COMP, CXCL6, F11, FBLN7, FBN1, FGF1, FGF2, FGF4, FGF7, FGF9, FGFBP3, FGFR1, FGFR2, FN1, FSTL1, FURIN, GREM2, HBEGF, HDGF, HRG, IMPG1, IMPG2, LAMC2, LIPC, LIPG, LIPH
LIPI, LPL, LRPAP1, LTBP2, LTF, LXN, MDK, MPIG6B, MSTN, NRP1, NRP2, PCOLCE2, PF4, PF4V1, PGF, POSTN, PRELP, PRG2, PRSS57, PTN, PTPRF, PTPRS, RPL22, RPL29, RSPO1, RSPO2, RSPO3, RSPO4, SAA1, SERPINA10, SERPINA5, SERPINC1, SERPIND1, SERPINE2, SLIT2, SOD3, SOST, THBS1, THBS2, VEGFA, VEGFB, VTN